Reaction: Extracellular lipopolysaccharide group O:44 with a short O antigen polysaccharide + undecaprenyl diphosphate = Periplasmic O antigen group O:44 polysaccharide with a short chain length (15 repeat units) + Core oligosaccharide lipid A
Not balanced or not checked.

The same reaction in each source database:
- BiGG: H+ + Undecaprenyl diphosphate + Extracellular lipopolysaccharide group O:44 with a short O antigen polysaccharide = Core oligosaccharide lipid A + Periplasmic O antigen group O:44 polysaccharide with a short chain length (15 repeat units)

Names: Short O-antigen polysaccharide consisting of 15 repeat units group O:44 to lipopolysaccharide ligase

Source identifiers: BiGG OA44LST
MetaNetX MNXR159962
